Pathway figure: Beta-arrestin: a signaling molecule and potential therapeutic target for heart failure
Paper: β-arrestin: a signaling molecule and potential therapeutic target for heart failure. Nabila Noor, et al. J Mol Cell Cardiol. ;51(4):534-541. PMC3063861, Figure 1

Caption: In response to ligand stimulation, GPCR signaling can occur via both G-protein mediated pathway (which leads to activation of second messengers) or via β-arrestin mediated pathway which further stimulate a plethora of downstream signaling pathways (MAPK, PI3K, AKT, EGFR etc.) (Reproduced with permission from Ref []).
